Organism: Capsella bursa-pastoris (Shepherd's purse) (Thlaspi bursa-pastoris)

Sub-pathway: malonyl-CoA from acetyl-CoA
Step 1 of 1: Acetyl-coenzyme A carboxylase carboxyl transferase subunit beta, chloroplastic, gene accD, UniProt A4QKK1, EC 2.1.3.15
  N(6)-carboxybiotinyl-L-lysyl-[protein] + acetyl-CoA = N(6)-biotinyl-L-lysyl-[protein] + malonyl-CoA [RHEA:54728]
  Cofactors: Zn(2+)
  Location: Plastid, chloroplast stroma
  Function: Component of the acetyl coenzyme A carboxylase (ACC) complex. Biotin carboxylase (BC) catalyzes the carboxylation of biotin on its carrier protein (BCCP) and then the CO(2) group is transferred by the transcarboxylase to acetyl-CoA to form malonyl-CoA.
  Evidence for the pathway: by sequence model

Pathway: malonyl-CoA biosynthesis (lipid metabolism) in Capsella bursa-pastoris (Shepherd's purse) (Thlaspi bursa-pastoris).
